15 kDa selenoprotein (gene 15-Sep, UniProt A8YXY3, BMDBP01623)

Organism: Bos taurus
Type: enzyme
General function: Involved in selenium binding
Specific function: May be involved in redox reactions associated with the formation of disulfide bonds. May contribute to the quality control of protein folding in the endoplasmic reticulum (By similarity).

Associated metabolites:
Selenium; Selenocysteine